SIRT6 (sirtuin 6)
Signalling relations curated in SPIKE. Organism: Homo sapiens.

- Member of: Sirtuins (family)
- Downstream: SIRT6 activates (+) RBBP8 by deacetylation [Kaidi 2010, PMID 20829486]
- Downstream: SIRT6 inhibits (-) NFkB by deacetylation, acting on RELA [Salminen 2009, PMID 19408108]
- Downstream: SIRT6 inhibits (-) NFkB Complex by indirect, acting on RELA [Salminen 2009, PMID 19408108]
- Downstream: SIRT6 inhibits (-) H3 by deacetylation, acting on H3C7. Indirect inhibition of the nearby promoters/transcription factors NfKB activity, [Salminen 2009, PMID 19408108]
- Downstream: SIRT6 activates (+) H3 by deacetylation, acting on H3C7 [Mostoslavsky 2006, PMID 16439206] [Michishita 2008, PMID 18337721]
- Interacts with: VIM (IP) [PMID 16169070]; RBBP8 [PMID 20829486]; ELF5 (IP) [PMID 16189514, 16713569]; CHD3 (IP) [PMID 16169070]; RELA (IP) [PMID 19135889]